Organism: Leishmania braziliensis

Member: Ubiquinone biosynthesis protein COQ4 homolog, mitochondrial, gene LbrM09_V2.1490, UniProt A4H5X0, EC 4.1.1.130
  a 4-hydroxy-3-methoxy-5-(all-trans-polyprenyl)benzoate + H(+) = a 2-methoxy-6-(all-trans-polyprenyl)phenol + CO2 [RHEA:81179]
  Cofactors: Zn(2+)
  Location: Mitochondrion inner membrane; Peripheral membrane protein; Matrix side
  Function: Lyase that catalyzes the C1-decarboxylation of 4-hydroxy-3-methoxy-5-(all-trans-polyprenyl)benzoic acid into 2-methoxy-6-(all-trans-polyprenyl)phenol during ubiquinone biosynthesis.
  Evidence for the pathway: by sequence model

Pathway: ubiquinone biosynthesis (cofactor biosynthesis) in Leishmania braziliensis.
